Pathway: glyoxylate and dicarboxylate metabolism
Organism: Escherichia coli O157:H7

Class: Carbohydrate metabolism

Member: KHG/KDPG aldolase, gene eda (Z2902), UniProt P0A957, EC 4.1.3.42, 4.1.2.14
  2-dehydro-3-deoxy-6-phospho-D-gluconate = D-glyceraldehyde 3-phosphate + pyruvate [RHEA:17089]
  (4S)-4-hydroxy-2-oxoglutarate = glyoxylate + pyruvate [RHEA:35639]
  Location: Cytoplasm
  Evidence for the pathway: by similarity
